bisphenol A (part 9 of 39)
Homo sapiens, Comparative Toxicogenomics Database, MeSH C006780

- [bisphenol A co-treated with Fulvestrant] affects the methylation of CAMK1D gene (PMID 31601247)
- [bisphenol A co-treated with Fulvestrant] results in increased methylation of CAMK2D gene (PMID 31601247)
- [INS protein co-treated with Dexamethasone co-treated with 1-Methyl-3-isobutylxanthine co-treated with Indomethacin co-treated with bisphenol A] results in decreased expression of CAMK2D mRNA (PMID 28628672)
- [bisphenol A co-treated with Fulvestrant] affects the methylation of CAMTA1 gene (PMID 31601247)
- [bisphenol A co-treated with Fulvestrant] results in decreased methylation of CAMTA2 gene (PMID 31601247)
- [INS protein co-treated with Dexamethasone co-treated with 1-Methyl-3-isobutylxanthine co-treated with Indomethacin co-treated with bisphenol A] results in increased expression of CANT1 mRNA (PMID 28628672)
- [INS protein co-treated with Dexamethasone co-treated with 1-Methyl-3-isobutylxanthine co-treated with Indomethacin co-treated with bisphenol A] results in decreased expression of CAPN2 mRNA (PMID 28628672)
- [bisphenol A co-treated with Fulvestrant] results in increased methylation of CAPNS1 gene (PMID 31601247)
- [bisphenol A co-treated with Fulvestrant] results in increased methylation of CAPRIN2 gene (PMID 31601247)
- [INS protein co-treated with Dexamethasone co-treated with 1-Methyl-3-isobutylxanthine co-treated with Indomethacin co-treated with bisphenol A] results in decreased expression of CAPRIN2 mRNA (PMID 28628672)
- [INS protein co-treated with Dexamethasone co-treated with 1-Methyl-3-isobutylxanthine co-treated with Indomethacin co-treated with bisphenol A] results in increased expression of CAPS2 mRNA (PMID 28628672)
- [bisphenol A co-treated with Fulvestrant] results in increased methylation of CARD18 gene (PMID 31601247)
- [INS protein co-treated with Dexamethasone co-treated with 1-Methyl-3-isobutylxanthine co-treated with Indomethacin co-treated with bisphenol A] results in increased expression of CARD6 mRNA (PMID 28628672)
- [bisphenol A co-treated with Fulvestrant] results in increased methylation of CARHSP1 gene (PMID 31601247)
- [bisphenol A co-treated with Fulvestrant] results in increased methylation of CARS1 gene (PMID 31601247)
- [INS protein co-treated with Dexamethasone co-treated with 1-Methyl-3-isobutylxanthine co-treated with Indomethacin co-treated with bisphenol A] results in decreased expression of CARS1 mRNA (PMID 28628672)
- [bisphenol A co-treated with Fulvestrant] results in increased methylation of CARS2 gene (PMID 31601247)
- [INS protein co-treated with Dexamethasone co-treated with 1-Methyl-3-isobutylxanthine co-treated with Indomethacin co-treated with bisphenol A] results in decreased expression of CARS2 mRNA (PMID 28628672)
- [bisphenol A co-treated with Fulvestrant] results in increased methylation of CASC16 gene (PMID 31601247)
- [bisphenol A co-treated with Fulvestrant] results in decreased methylation of CASKIN1 gene (PMID 31601247)
- benzyloxycarbonyltyrosyl-valyl-alanyl-aspartic acid fluoromethyl ketone inhibits the reaction [bisphenol A affects the expression of CASP1 mRNA] (PMID 35439536)
- benzyloxycarbonyltyrosyl-valyl-alanyl-aspartic acid fluoromethyl ketone inhibits the reaction [bisphenol A affects the expression of CASP1 protein] (PMID 35439536)
- epigallocatechin gallate inhibits the reaction [bisphenol A affects the expression of CASP1 mRNA] (PMID 35439536)
- epigallocatechin gallate inhibits the reaction [bisphenol A results in increased expression of CASP1 protein] (PMID 35439536)
- Fulvestrant inhibits the reaction [bisphenol A results in increased expression of CASP1 protein] (PMID 35439536)
- [naringenin co-treated with bisphenol A] results in increased expression of CASP2 mRNA (PMID 36235125)
- [naringenin metabolite co-treated with bisphenol A] results in increased expression of CASP2 mRNA (PMID 36235125)
- [2-(2-amino-3-methoxyphenyl)-4H-1-benzopyran-4-one results in decreased activity of [MAPK1 protein co-treated with MAPK3 protein]] inhibits the reaction [[bisphenol A co-treated with LEP protein] results in decreased activity of CASP3 protein] (PMID 23850738)
- [2-(2-amino-3-methoxyphenyl)-4H-1-benzopyran-4-one results in decreased activity of [MAPK1 protein co-treated with MAPK3 protein]] inhibits the reaction [bisphenol A results in decreased activity of CASP3 protein] (PMID 23850738)
- [2-(2-amino-3-methoxyphenyl)-4H-1-benzopyran-4-one results in decreased activity of [MAPK1 protein co-treated with MAPK3 protein]] inhibits the reaction [bisphenol A results in decreased expression of CASP3 protein] (PMID 23850738)
- [2-(2-amino-3-methoxyphenyl)-4H-1-benzopyran-4-one results in decreased activity of [MAPK1 protein co-treated with MAPK3 protein]] inhibits the reaction [[LEP protein co-treated with bisphenol A] results in decreased expression of CASP3 protein] (PMID 23850738)
- [alpha-cyano-(3,4-dihydroxy)-N-benzylcinnamide results in decreased activity of JAK2 protein] inhibits the reaction [[LEP protein co-treated with bisphenol A] results in decreased activity of CASP3 protein] (PMID 23850738)
- [alpha-cyano-(3,4-dihydroxy)-N-benzylcinnamide results in decreased activity of JAK2 protein] inhibits the reaction [[LEP protein co-treated with bisphenol A] results in decreased expression of CASP3 protein] (PMID 23850738)
- benzyloxycarbonyltyrosyl-valyl-alanyl-aspartic acid fluoromethyl ketone inhibits the reaction [bisphenol A results in increased expression of CASP3 protein] (PMID 35439536)
- benzyloxycarbonylvalyl-alanyl-aspartyl fluoromethyl ketone inhibits the reaction [bisphenol A results in increased activity of CASP3 protein] (PMID 33039870)
- [bisphenol A co-treated with LEP protein] results in decreased expression of CASP3 mRNA (PMID 23850738)
- [bisphenol A co-treated with LEP protein] results in decreased expression of CASP3 protein (PMID 23850738)
- bisphenol A promotes the reaction [LEP protein results in decreased activity of CASP3 protein] (PMID 23850738)
- bisphenol A results in decreased expression of and results in increased cleavage of CASP3 protein (PMID 38372072)
- Calcitriol inhibits the reaction [bisphenol A results in increased expression of CASP3 mRNA] (PMID 38421590)
- Calcitriol inhibits the reaction [bisphenol A results in increased expression of CASP3 protein] (PMID 38421590)
- Fulvestrant inhibits the reaction [bisphenol A results in increased expression of CASP3 protein] (PMID 35439536)
- [INS protein co-treated with Dexamethasone co-treated with 1-Methyl-3-isobutylxanthine co-treated with Indomethacin co-treated with bisphenol A] results in increased expression of CASP3 mRNA (PMID 28628672)
- LEP protein promotes the reaction [bisphenol A results in decreased activity of CASP3 protein] (PMID 23850738)
- Melatonin inhibits the reaction [bisphenol A results in increased cleavage of CASP3 protein] (PMID 36549428)
- [INS protein co-treated with Dexamethasone co-treated with 1-Methyl-3-isobutylxanthine co-treated with Indomethacin co-treated with bisphenol A] results in increased expression of CASP6 mRNA (PMID 28628672)
- bisphenol A results in decreased expression of and results in increased cleavage of CASP7 protein (PMID 38372072)
- Acetylcysteine inhibits the reaction [bisphenol A promotes the reaction [Selenium deficiency results in decreased expression of CASP8 mRNA]] (PMID 37422542)
- Acetylcysteine inhibits the reaction [bisphenol A promotes the reaction [Selenium deficiency results in decreased expression of CASP8 protein]] (PMID 37422542)
- bisphenol A promotes the reaction [Selenium deficiency results in decreased expression of CASP8 mRNA] (PMID 37422542)
- bisphenol A promotes the reaction [Selenium deficiency results in decreased expression of CASP8 protein] (PMID 37422542)
- bisphenol A results in decreased expression of and results in increased cleavage of CASP8 protein (PMID 38372072)
- necrostatin-1 inhibits the reaction [bisphenol A promotes the reaction [Selenium deficiency results in decreased expression of CASP8 mRNA]] (PMID 37422542)
- necrostatin-1 inhibits the reaction [bisphenol A promotes the reaction [Selenium deficiency results in decreased expression of CASP8 protein]] (PMID 37422542)
- bisphenol A results in decreased expression of and results in increased cleavage of CASP9 protein (PMID 38372072)
- Calcitriol inhibits the reaction [bisphenol A results in increased expression of CASP9 mRNA] (PMID 38421590)
- Melatonin inhibits the reaction [bisphenol A results in increased cleavage of CASP9 protein] (PMID 36549428)
- [naringenin co-treated with bisphenol A] results in increased expression of CASP9 mRNA (PMID 36235125)
- [naringenin metabolite co-treated with bisphenol A] results in increased expression of CASP9 mRNA (PMID 36235125)
- [bisphenol A co-treated with Fulvestrant] results in increased methylation of CASR gene (PMID 31601247)
- [bisphenol A co-treated with Fulvestrant] affects the methylation of CASZ1 gene (PMID 31601247)
- Acetylcysteine inhibits the reaction [bisphenol A results in increased expression of CAT mRNA] (PMID 32023790)
- CAT polymorphism affects the susceptibility to bisphenol A (PMID 26922413)
- Melatonin inhibits the reaction [bisphenol A results in decreased activity of CAT protein] (PMID 36633214)
- Phytochemicals inhibits the reaction [bisphenol A affects the activity of CAT protein] (PMID 18246544)
- [bisphenol A co-treated with Fulvestrant] results in decreased methylation of CATSPERE gene (PMID 31601247)
- [bisphenol A co-treated with Fulvestrant] affects the methylation of CAV1 gene (PMID 31601247)
- [INS protein co-treated with Dexamethasone co-treated with 1-Methyl-3-isobutylxanthine co-treated with Indomethacin co-treated with bisphenol A] results in decreased expression of CAVIN2 mRNA (PMID 28628672)
- [INS protein co-treated with Dexamethasone co-treated with 1-Methyl-3-isobutylxanthine co-treated with Indomethacin co-treated with bisphenol A] results in increased expression of CBARP mRNA (PMID 28628672)
- [bisphenol A co-treated with Fulvestrant] results in decreased methylation of CBFA2T3 gene (PMID 31601247)
- [bisphenol A co-treated with Fulvestrant] results in decreased methylation of CBLN2 gene (PMID 31601247)
- [bisphenol A co-treated with Fulvestrant] results in increased methylation of CBR4 gene (PMID 31601247)
- [INS protein co-treated with Dexamethasone co-treated with 1-Methyl-3-isobutylxanthine co-treated with Indomethacin co-treated with bisphenol A] results in increased expression of CBX7 mRNA (PMID 28628672)
- [bisphenol A co-treated with Fulvestrant] results in decreased methylation of CCDC102B gene (PMID 31601247)
- [INS protein co-treated with Dexamethasone co-treated with 1-Methyl-3-isobutylxanthine co-treated with Indomethacin co-treated with bisphenol A] results in increased expression of CCDC107 mRNA (PMID 28628672)
- [bisphenol A co-treated with Fulvestrant] results in decreased methylation of CCDC110 gene (PMID 31601247)
- [INS protein co-treated with Dexamethasone co-treated with 1-Methyl-3-isobutylxanthine co-treated with Indomethacin co-treated with bisphenol A] results in increased expression of CCDC117 mRNA (PMID 28628672)
- [ginger extract results in increased abundance of Oils, Volatile] inhibits the reaction [bisphenol A results in decreased expression of CCDC12 protein] (PMID 33376534)
- [INS protein co-treated with Dexamethasone co-treated with 1-Methyl-3-isobutylxanthine co-treated with Indomethacin co-treated with bisphenol A] results in increased expression of CCDC121 mRNA (PMID 28628672)
- [INS protein co-treated with Dexamethasone co-treated with 1-Methyl-3-isobutylxanthine co-treated with Indomethacin co-treated with bisphenol A] results in increased expression of CCDC127 mRNA (PMID 28628672)
- [bisphenol A co-treated with Fulvestrant] results in increased methylation of CCDC13 gene (PMID 31601247)
- [bisphenol A co-treated with Fulvestrant] results in decreased methylation of CCDC14 gene (PMID 31601247)
- [INS protein co-treated with Dexamethasone co-treated with 1-Methyl-3-isobutylxanthine co-treated with Indomethacin co-treated with bisphenol A] results in decreased expression of CCDC144BP mRNA (PMID 28628672)
- [bisphenol A co-treated with Fulvestrant] results in decreased methylation of CCDC144NL gene (PMID 31601247)
- [bisphenol A co-treated with Fulvestrant] affects the methylation of CCDC148 gene (PMID 31601247)
- [bisphenol A co-treated with Fulvestrant] results in decreased methylation of CCDC171 gene (PMID 31601247)
- [INS protein co-treated with Dexamethasone co-treated with 1-Methyl-3-isobutylxanthine co-treated with Indomethacin co-treated with bisphenol A] results in increased expression of CCDC177 mRNA (PMID 28628672)
- [bisphenol A co-treated with Fulvestrant] results in increased methylation of CCDC196 gene (PMID 31601247)
- [ginger extract results in increased abundance of Oils, Volatile] inhibits the reaction [bisphenol A results in decreased expression of CCDC22 protein] (PMID 33376534)
- [INS protein co-treated with Dexamethasone co-treated with 1-Methyl-3-isobutylxanthine co-treated with Indomethacin co-treated with bisphenol A] results in increased expression of CCDC28B mRNA (PMID 28628672)
- [bisphenol A co-treated with Fulvestrant] results in increased methylation of CCDC30 gene (PMID 31601247)
- [bisphenol A co-treated with Fulvestrant] results in increased methylation of CCDC33 gene (PMID 31601247)
- [bisphenol A co-treated with Fulvestrant] results in increased methylation of CCDC40 gene (PMID 31601247)
- [bisphenol A co-treated with Fulvestrant] results in increased methylation of CCDC57 gene (PMID 31601247)
- [bisphenol A co-treated with Fulvestrant] results in decreased methylation of CCDC6 gene (PMID 31601247)
- [bisphenol A co-treated with Fulvestrant] results in increased methylation of CCDC60 gene (PMID 31601247)
- [INS protein co-treated with Dexamethasone co-treated with 1-Methyl-3-isobutylxanthine co-treated with Indomethacin co-treated with bisphenol A] results in increased expression of CCDC69 mRNA (PMID 28628672)
- [INS protein co-treated with Dexamethasone co-treated with 1-Methyl-3-isobutylxanthine co-treated with Indomethacin co-treated with bisphenol A] results in increased expression of CCDC77 mRNA (PMID 28628672)
- [INS protein co-treated with Dexamethasone co-treated with 1-Methyl-3-isobutylxanthine co-treated with Indomethacin co-treated with bisphenol A] results in increased expression of CCDC85A mRNA (PMID 28628672)
- [bisphenol A co-treated with Fulvestrant] results in increased methylation of CCDC88A gene (PMID 31601247)
- ESR1 protein affects the reaction [bisphenol A results in increased expression of CCKBR mRNA] (PMID 15223131)
- bisphenol A inhibits the reaction [IL1A protein promotes the reaction [[RELA protein binds to NFKB1 protein] which binds to CCL2 promoter]] (PMID 10614622)
- bisphenol A inhibits the reaction [IL1A protein results in increased expression of CCL2 mRNA] (PMID 10614622)
- bisphenol A inhibits the reaction [IL1A protein results in increased secretion of CCL2 protein] (PMID 10614622)
- bisphenol A results in increased expression of and results in increased secretion of CCL2 protein (PMID 38302795)
- Fulvestrant inhibits the reaction [bisphenol A inhibits the reaction [IL1A protein results in increased secretion of CCL2 protein]] (PMID 10614622)
- [bisphenol A co-treated with Fulvestrant] results in increased methylation of CCL28 gene (PMID 31601247)
- [bisphenol A co-treated with Fulvestrant] results in decreased methylation of CCL4 gene (PMID 31601247)
- [bisphenol A co-treated with Fulvestrant] results in decreased methylation of CCN1 gene (PMID 31601247)
- bisphenol A promotes the reaction [CCN2 protein binds to ESR1 protein] (PMID 27156127)
- GPER1 mRNA affects the reaction [bisphenol A results in increased expression of CCN2 protein] (PMID 22552965)
- [INS protein co-treated with Dexamethasone co-treated with 1-Methyl-3-isobutylxanthine co-treated with Indomethacin co-treated with bisphenol A] results in decreased expression of CCN3 mRNA (PMID 28628672)
- bisphenol A promotes the reaction [ESR1 protein binds to CCN5 promoter] (PMID 29389661)
- ESR1 protein affects the reaction [bisphenol A results in increased expression of CCN5 mRNA] (PMID 23384675)
- ESR1 protein inhibits the reaction [bisphenol A analog results in increased expression of CCN5 mRNA] (PMID 23384675)
- Fulvestrant inhibits the reaction [bisphenol A results in increased expression of CCN5 mRNA] (PMID 29389661)
- [bisphenol A co-treated with Fulvestrant] results in increased methylation of CCNA1 gene (PMID 31601247)
- Curcumin inhibits the reaction [bisphenol A results in increased expression of CCNA2 protein] (PMID 23222814)
- [INS protein co-treated with Dexamethasone co-treated with 1-Methyl-3-isobutylxanthine co-treated with Indomethacin co-treated with bisphenol A] results in decreased expression of CCNA2 mRNA (PMID 28628672)
- Acetylcysteine inhibits the reaction [bisphenol A results in increased expression of CCNB1 protein] (PMID 29128613)
- Melatonin inhibits the reaction [bisphenol A results in decreased expression of CCNB1 mRNA] (PMID 36633214)
- Melatonin inhibits the reaction [bisphenol A results in decreased expression of CCNB1 protein] (PMID 36633214)
- [naringenin metabolite co-treated with bisphenol A] results in increased expression of CCNB1 mRNA (PMID 36235125)
- [INS protein co-treated with Dexamethasone co-treated with 1-Methyl-3-isobutylxanthine co-treated with Indomethacin co-treated with bisphenol A] results in decreased expression of CCNB2 mRNA (PMID 28628672)
- [bisphenol A co-treated with Resveratrol] results in decreased expression of CCND1 mRNA (PMID 22552626)
- bisphenol A inhibits the reaction [Tamoxifen results in decreased expression of CCND1 mRNA] (PMID 30467747)
- Fulvestrant inhibits the reaction [bisphenol A results in increased expression of CCND1 protein] (PMID 19361625, 22735500, 28808208)
- Genistein inhibits the reaction [bisphenol A results in increased expression of CCND1] (PMID 23229410)
- Genistein inhibits the reaction [bisphenol A results in increased expression of CCND1 protein] (PMID 23933164)
- MYC protein promotes the reaction [bisphenol A results in increased expression of CCND1 protein] (PMID 25933419)
- Resveratrol inhibits the reaction [bisphenol A results in increased expression of CCND1 protein] (PMID 23810794)
- [INS protein co-treated with Dexamethasone co-treated with 1-Methyl-3-isobutylxanthine co-treated with Indomethacin co-treated with bisphenol A] results in increased expression of CCND2 mRNA (PMID 28628672)
- [bisphenol A co-treated with Fulvestrant] results in decreased methylation of CCND3 gene (PMID 31601247)
- Curcumin inhibits the reaction [bisphenol A results in increased expression of CCND3 protein] (PMID 23222814)
- Fulvestrant inhibits the reaction [bisphenol A results in increased expression of CCNE1 protein] (PMID 28808208)
- Melatonin inhibits the reaction [bisphenol A results in increased expression of CCNE1 mRNA] (PMID 36633214)
- MYC protein promotes the reaction [bisphenol A results in increased expression of CCNE1 protein] (PMID 25933419)
- [naringenin co-treated with bisphenol A] results in increased expression of CCNE1 mRNA (PMID 36235125)
- [naringenin metabolite co-treated with bisphenol A] results in increased expression of CCNE1 mRNA (PMID 36235125)
- MIR149 mRNA inhibits the reaction [bisphenol A results in increased expression of CCNE2 mRNA] (PMID 28238728)
- [naringenin co-treated with bisphenol A] results in decreased expression of CCNG1 mRNA (PMID 36235125)
- [naringenin metabolite co-treated with bisphenol A] results in increased expression of CCNH mRNA (PMID 36235125)
- [INS protein co-treated with Dexamethasone co-treated with 1-Methyl-3-isobutylxanthine co-treated with Indomethacin co-treated with bisphenol A] results in decreased expression of CCNI mRNA (PMID 28628672)
- [bisphenol A co-treated with Fulvestrant] results in decreased methylation of CCNJL gene (PMID 31601247)
- [bisphenol A co-treated with Fulvestrant] results in decreased methylation of CCNL2 gene (PMID 31601247)
- [bisphenol A co-treated with Fulvestrant] results in decreased methylation of CCNY gene (PMID 31601247)
- [bisphenol A co-treated with mono-(2-ethylhexyl)phthalate co-treated with mono-benzyl phthalate co-treated with monobutyl phthalate] results in increased expression of CCR7 mRNA (PMID 30398665)
- [INS protein co-treated with Dexamethasone co-treated with 1-Methyl-3-isobutylxanthine co-treated with Indomethacin co-treated with bisphenol A] results in increased expression of CCR7 mRNA (PMID 28628672)
- [bisphenol A co-treated with Fulvestrant] results in decreased methylation of CCSER1 gene (PMID 31601247)
- [bisphenol A co-treated with Fulvestrant] results in increased methylation of CD151 gene (PMID 31601247)
- [bisphenol A co-treated with mono-(2-ethylhexyl)phthalate co-treated with mono-benzyl phthalate co-treated with monobutyl phthalate] results in decreased expression of CD163 mRNA (PMID 30398665)
- [INS protein co-treated with Dexamethasone co-treated with 1-Methyl-3-isobutylxanthine co-treated with Indomethacin co-treated with bisphenol A] results in decreased expression of CD163 mRNA (PMID 28628672)
- [bisphenol A co-treated with Fulvestrant] results in increased methylation of CD244 gene (PMID 31601247)
- [bisphenol A co-treated with Fulvestrant] results in decreased methylation of CD28 gene (PMID 31601247)
- [INS protein co-treated with Dexamethasone co-treated with 1-Methyl-3-isobutylxanthine co-treated with Indomethacin co-treated with bisphenol A] results in increased expression of CD2BP2 mRNA (PMID 28628672)
- [bisphenol A co-treated with Fulvestrant] results in decreased methylation of CD300C gene (PMID 31601247)
- [INS protein co-treated with Dexamethasone co-treated with 1-Methyl-3-isobutylxanthine co-treated with Indomethacin co-treated with bisphenol A] results in increased expression of CD302 mRNA (PMID 28628672)
- [bisphenol A co-treated with Fulvestrant] results in increased methylation of CD34 gene (PMID 31601247)
- Acetylcysteine inhibits the reaction [bisphenol A results in increased expression of CD36 protein] (PMID 35622622)
- [bisphenol A co-treated with Fulvestrant] results in increased methylation of CD36 gene (PMID 31601247)
- [bisphenol A results in increased activity of NR1I2 protein] which results in increased expression of CD36 mRNA (PMID 24755147)
- MIR192 mRNA inhibits the reaction [bisphenol A results in increased expression of CD36 mRNA] (PMID 28483554)
- [NR1I2 gene results in increased susceptibility to bisphenol A] which results in increased expression of CD36 mRNA (PMID 29425287)
- PPARG protein affects the reaction [bisphenol A results in increased expression of CD36 mRNA] (PMID 31778932)
- [bisphenol A co-treated with Fulvestrant] affects the methylation of CD38 gene (PMID 31601247)
- [INS protein co-treated with Dexamethasone co-treated with 1-Methyl-3-isobutylxanthine co-treated with Indomethacin co-treated with bisphenol A] results in increased expression of CD40 mRNA (PMID 28628672)
- [bisphenol A co-treated with Fulvestrant] results in increased methylation of CD55 gene (PMID 31601247)
- [bisphenol A co-treated with Fulvestrant] results in increased methylation of CD6 gene (PMID 31601247)
- [bisphenol A co-treated with Fulvestrant] results in increased methylation of CD70 gene (PMID 31601247)
- [bisphenol A co-treated with Fulvestrant] results in increased methylation of CD72 gene (PMID 31601247)
- [INS protein co-treated with Dexamethasone co-treated with 1-Methyl-3-isobutylxanthine co-treated with Indomethacin co-treated with bisphenol A] results in increased expression of CD83 mRNA (PMID 28628672)
- [INS protein co-treated with Dexamethasone co-treated with 1-Methyl-3-isobutylxanthine co-treated with Indomethacin co-treated with bisphenol A] results in decreased expression of CD9 mRNA (PMID 28628672)
- [INS protein co-treated with Dexamethasone co-treated with 1-Methyl-3-isobutylxanthine co-treated with Indomethacin co-treated with bisphenol A] results in increased expression of CD99 mRNA (PMID 28628672)
- [naringenin co-treated with bisphenol A] results in increased expression of CDC25A mRNA (PMID 36235125)
- [naringenin metabolite co-treated with bisphenol A] results in increased expression of CDC25A mRNA (PMID 36235125)
- [naringenin co-treated with bisphenol A] results in increased expression of CDC25C mRNA (PMID 36235125)
- [naringenin metabolite co-treated with bisphenol A] results in increased expression of CDC25C mRNA (PMID 36235125)
- [INS protein co-treated with Dexamethasone co-treated with 1-Methyl-3-isobutylxanthine co-treated with Indomethacin co-treated with bisphenol A] results in decreased expression of CDC34 mRNA (PMID 28628672)
- [INS protein co-treated with Dexamethasone co-treated with 1-Methyl-3-isobutylxanthine co-treated with Indomethacin co-treated with bisphenol A] results in increased expression of CDC37L1 mRNA (PMID 28628672)
- [bisphenol A co-treated with Fulvestrant] results in decreased methylation of CDC42BPA gene (PMID 31601247)
- [bisphenol A co-treated with Fulvestrant] results in increased methylation of CDC42EP2 gene (PMID 31601247)
- [bisphenol A co-treated with Fulvestrant] results in decreased methylation of CDC42EP3 gene (PMID 31601247)
- [INS protein co-treated with Dexamethasone co-treated with 1-Methyl-3-isobutylxanthine co-treated with Indomethacin co-treated with bisphenol A] results in increased expression of CDC42EP4 mRNA (PMID 28628672)
- [bisphenol A co-treated with Fulvestrant] results in increased methylation of CDC42EP5 gene (PMID 31601247)
- [INS protein co-treated with Dexamethasone co-treated with 1-Methyl-3-isobutylxanthine co-treated with Indomethacin co-treated with bisphenol A] results in decreased expression of CDCA2 mRNA (PMID 28628672)
- [[ginger extract results in increased abundance of Oils, Volatile] which co-treated with bisphenol A] affects the expression of CDCA5 protein (PMID 33376534)
- [INS protein co-treated with Dexamethasone co-treated with 1-Methyl-3-isobutylxanthine co-treated with Indomethacin co-treated with bisphenol A] results in decreased expression of CDCA5 mRNA (PMID 28628672)
- [INS protein co-treated with Dexamethasone co-treated with 1-Methyl-3-isobutylxanthine co-treated with Indomethacin co-treated with bisphenol A] results in decreased expression of CDCA7 mRNA (PMID 28628672)
- [bisphenol A co-treated with Fulvestrant] results in increased methylation of CDCP2 gene (PMID 31601247)
- 2-(4-morpholinyl)-8-phenyl-4H-1-benzopyran-4-one inhibits the reaction [bisphenol A results in decreased expression of CDH1 protein] (PMID 26363213)
- 3,3'-diindolylmethane inhibits the reaction [bisphenol A results in decreased expression of CDH1 protein] (PMID 28844962)
- CERS6 protein promotes the reaction [bisphenol A results in decreased expression of CDH1 mRNA] (PMID 39809339)
- CERS6 protein promotes the reaction [bisphenol A results in decreased expression of CDH1 protein] (PMID 39809339)
- FOXA1 protein affects the reaction [bisphenol A results in decreased expression of CDH1 protein] (PMID 26363213)
- Fulvestrant inhibits the reaction [bisphenol A results in decreased expression of CDH1 protein] (PMID 25690688, 26407941, 28844962)
- Fulvestrant inhibits the reaction [bisphenol A results in increased expression of CDH1 protein] (PMID 28808208)
- Genistein inhibits the reaction [bisphenol A results in decreased expression of CDH1 protein] (PMID 26407941)
- HTS 466284 inhibits the reaction [bisphenol A results in decreased expression of CDH1 mRNA] (PMID 39809339)
- [Phenolsulfonphthalein deficiency co-treated with bisphenol A deficiency] results in increased expression of CDH1 protein (PMID 31629898)
- [Phenolsulfonphthalein deficiency co-treated with bisphenol A] results in decreased expression of CDH1 protein (PMID 31629898)
- plerixafor inhibits the reaction [bisphenol A results in decreased expression of CDH1 protein] (PMID 28844962)
- Tamoxifen inhibits the reaction [bisphenol A results in decreased expression of CDH1 protein] (PMID 33024228)
- thermozymocidin inhibits the reaction [bisphenol A results in decreased expression of CDH1 mRNA] (PMID 39809339)
- thermozymocidin inhibits the reaction [bisphenol A results in decreased expression of CDH1 protein] (PMID 39809339)
- U 0126 inhibits the reaction [bisphenol A results in decreased expression of CDH1 protein] (PMID 34743013)
- [bisphenol A co-treated with Fulvestrant] results in increased methylation of CDH13 gene (PMID 31601247)
- [bisphenol A co-treated with Fulvestrant] results in increased methylation of CDH16 gene (PMID 31601247)
- [bisphenol A co-treated with Fulvestrant] results in decreased methylation of CDH18 gene (PMID 31601247)
- 2-(2-amino-3-methoxyphenyl)-4H-1-benzopyran-4-one inhibits the reaction [bisphenol A results in increased expression of CDH2 protein] (PMID 24997338)
- 2-(4-morpholinyl)-8-phenyl-4H-1-benzopyran-4-one inhibits the reaction [bisphenol A results in increased expression of CDH2 protein] (PMID 24997338)
- 3,3'-diindolylmethane inhibits the reaction [bisphenol A results in increased expression of CDH2 protein] (PMID 28844962)
- bisphenol A results in decreased expression of and affects the localization of CDH2 protein (PMID 24532171)
